MNXR146029: 1-Phosphatidyl-1D-myo-inositol 3-phosphate 3-phosphohydrolase

Reaction: 1-Phosphatidyl-1D-myo-inositol 3-phosphate + H2O = 1-Phosphatidyl-myo-inositol + phosphate
Not balanced or not checked.
Compounds:
- 1-Phosphatidyl-1D-myo-inositol 3-phosphate (MNXM726045; seedM:cpd12572), C11H15O16P2*2, charge -3, SMILES [*]C(=O)OC[C@H](COP(=O)([O-])O[C@@H]1[C@H](O)[C@H](OP(=O)([O-])[O-])[C@@H](O)[C@H](O)[C@H]1O)OC([*])=O
- H2O (WATER; mnx:WATER), H2O, charge 0, SMILES [H]O[H]
- 1-Phosphatidyl-myo-inositol (MNXM730340; seedM:cpd11822)
- phosphate (MNXM9; chebi:43474), HO4P, charge -2, SMILES [H]OP(=O)([O-])[O-]
EC numbers: 3.1.3.64 (phosphatidylinositol-3-phosphatase)

The same reaction in each source database:
- ModelSEED rxn06367 (1-Phosphatidyl-1D-myo-inositol 3-phosphate 3-phosphohydrolase; Inositol-1,4,5-trisphosphate 5-phosphatase; R03363): H2O + 1-Phosphatidyl-1D-myo-inositol 3-phosphate = Phosphate + 1-Phosphatidyl-myo-inositol
- ModelSEED rxn13010 (Inositol-1,4,5-trisphosphate 5-phosphatase; 1-Phosphatidyl-1D-myo-inositol 3-phosphate 3-phosphohydrolase; INP52_1): H2O + 1-Phosphatidyl-1D-myo-inositol 3-phosphate = Phosphate + 1-Phosphatidyl-myo-inositol
